Tamoxifen
Bos taurus, Comparative Toxicogenomics Database, MeSH D013629

Tamoxifen metabolite binds to protein:
- ALB (PMID 7697811)

Tamoxifen results in increased expression of mRNA:
- OXT (PMID 15842231)
